Vmn1r38 (MGI:MGI:2159445)
GO-CAM causal activity model. Organism: Mus musculus.

Annotated activities:
- Vmn1r38 acts causally upstream of or within response to pheromone [sequence similarity: PMID 11802169]
- Vmn1r38 has pheromone binding [sequence similarity: PMID 11802169]
- Vmn1r38 has pheromone receptor activity [sequence similarity: PMID 11802169]
Other statements:
- Vmn1r38 (located in plasma membrane) [sequence similarity: PMID 11802169]